MNXR160382: Formation of 1-Arachidonoyl-Glycero-3-Phosphocholine by Phospholipase A2

Reaction: 1-(5Z,8Z,11Z,14Z-eicosatetraenoyl)-sn-glycero-3-phosphocholine + R total 2 position = phosphatidylcholine(1+) + H2O
Not balanced or not checked.
Compounds:
- 1-(5Z,8Z,11Z,14Z-eicosatetraenoyl)-sn-glycero-3-phosphocholine (MNXM167078; chebi:74344), C28H50NO7P, charge 0, SMILES CCCCC/C=C\C/C=C\C/C=C\C/C=C\CCCC(=O)OC[C@@H](O)COP(=O)([O-])OCC[N+](C)(C)C
- R total 2 position (MNXM739609; biggM:Rtotal2), CO2*, charge -1, SMILES [*]C(=O)[O-]
- phosphatidylcholine(1+) (MNXM726687; chebi:49183), C10H19NO8P*2, charge 1, SMILES [*]C(=O)OCC(COP(=O)(O)OCC[N+](C)(C)C)OC([*])=O
- H2O (WATER; mnx:WATER), H2O, charge 0, SMILES [H]O[H]

The same reaction in each source database:
- BiGG PCHOLAR_HSPLA2 (Formation of 1-Arachidonoyl-Glycero-3-Phosphocholine by Phospholipase A2): H+ + R total 2 position + 1-Arachidonoyl-Glycero-3-Phosphocholine = H2O H2O + Phosphatidylcholine (homo sapiens)
